git1 (ZFIN:ZDB-GENE-100408-5)
Organism: Danio rerio
Type: Gene Ontology causal activity model

Annotated activities:
- git1 acts causally upstream of or within blood vessel development [mutant phenotype: PMID 22206757]
- git1 acts causally upstream of or within angiogenesis [mutant phenotype: PMID 22206757]